Regulon: DVU2894 regulon
Species: Desulfovibrio desulfuricans subsp. desulfuricans str. ATCC 27774
Database: RegPrecise 3
Biological process: Motility
Regulator family: Fis
Regulator locus tag: Ddes_1305
Regulog: DVU2894 - Desulfovibrionales
Regulator type: Transcription factor
Size: 7 genes in 5 operons
Method: comparative genomics reconstruction; positions are relative to the first gene's start codon

Regulated operons:
Operon Ddes_2282
  Site: CGACAGCAATTTGACG at -276 (score 4.1)
  Ddes_2282: Flagellin protein FlaA
Operon Ddes_1836
  Site: CGTCAGGCACTTGACG at -475 (score 5.2)
  Ddes_1836: Flagellar motor switch protein FliM
Operon Ddes_2004-Ddes_2003
  Site: CGCCATGAAATTGACG at -4 (score 4.8)
  Ddes_2004: Flagellar P-ring protein FlgI
  Ddes_2003: hypothetical protein
Operon Ddes_0313-Ddes_0314
  Site: CGTCAGATGTTTGACA at -445 (score 4.8)
  Ddes_0313: hypothetical protein
  Ddes_0314: hypothetical protein
Operon Ddes_1305
  Site: CGTCAGTGTATTGACA at -46 (score 5.3)
  Ddes_1305: sigma-54 dependent transcriptional regulator, Fis family
